Diagram (adapted from information presented in reference ) of genes and metabolic intermediates involved in purine nucleotide biosynthesis
Suppressors of dGTP Starvation in Escherichia coli. Mark Itsko, et al. J Bacteriol. 2017 Jun 15;199(12):e00142-17. PMC5446616, F2

Diagram (adapted from information presented in reference ) of genes and metabolic intermediates involved in purine nucleotide biosynthesis. Green arrows indicate enzymatic steps for turnover of the guanine moiety or for assimilation of external hypoxanthine into the guanine pool. The thick green arrow indicates the increased breakdown of dGTP due to elevated dGTP triphosphohydrolase activity in the optA1 strain. The blue arrows indicate steps in the main de novo purine biosynthesis pathway. The red dashed line indicates the repressive effect of accumulated guanine (Gua) on the PurR-controlled genes. Some indicated genes and gene product pairs are as follows: dgt, dGTP triphosphohydrolase; deoD, purine nucleoside phosphorylase; gpt, guanine phosphoribosyltransferase; hpt, hypoxanthine phosphoribosyltransferase; purR, PurR purine repressor; purF, amidophosphoribosyl transferase; purE, N5-carboxyaminoimidazole ribonucleotide mutase; purK, N5-carboxyaminoimidazole ribonucleotide synthetase. The red cross indicates lack of Gpt activity in the gpt deletion strain. Chemical abbreviations: Gua, guanine; Hx, hypoxanthine; dG-Rib, deoxyguanosine; P-Rib-PP, 5′-phosphoribosyl-1-pyrophosphate (PRPP); 5-PRA, 5′-phosphoribosylamine; AIR, 5′-aminoimidazole ribonucleotide; N5-CAIR, N5-carboxyaminoimidazole ribonucleotide; CAIR, 4-carboxy-5-aminoimidazole ribonucleotide; AICAR, 5-aminoimidazole-4-carboxamide ribonucleotide.

Automatic matches of the figure's words to Homo sapiens gene names (unchecked): LRP5, PURB, ATIC, NT5C2, GPT, BRAP
